Enzyme: hydroxylamine reductase (NADH)
EC 1.7.1.10
Class: Oxidoreductases > Acting on other nitrogenous compounds as donors > With NAD+ or NADP+ as acceptor
Systematic name: ammonium:NAD+ oxidoreductase
Also called: hydroxylamine reductase; ammonium dehydrogenase; NADH-hydroxylamine reductase; N-hydroxy amine reductase; hydroxylamine reductase (NADH2); NADH2:hydroxylamine oxidoreductase

## Reaction
NH3 + NAD+ + H2O = hydroxylamine + NADH + H+

## Reactions in KEGG
Ammonia + NAD+ + H2O <=> Hydroxylamine + NADH + H+ (R00143)

## Substrates
NH3; NAD+; H2O

## Products
hydroxylamine; NADH; H+

## Pathways
Nitrogen metabolism (map00910)
Metabolic pathways (map01100)

## Comment
Also acts on some hydroxamates.

## History
EC 1.7.1.10 created 1972 as EC 1.6.6.11, transferred 2002 to EC 1.7.1.10

## References
Bernheim ML. The hydroxylamine reductase of mitochondria. Arch Biochem Biophys 134:408-13 (1969) PMID:4311180
Bernheim ML and Hochstein P. Reduction of hydroxylamine by rat liver mitochondria. Arch Biochem Biophys 124:436-42 (1968) PMID:4298499
Wang et al. Some properties of nitrite and hydroxylamine reductases from Derxia gummosa. Phytochemistry 25:2463-2469 (1986)
